Organism: Clostridium beijerincki NCIMB 8052
Source: RegPrecise 3
Regulator type: Transcription factor
Regulation mode: repressor
Size: 4 genes in 2 operons
Method: comparative genomics reconstruction; positions are relative to the first gene's start codon

Regulated operons:
Operon niaX
  Site: TACTAGTGTATATACATGTGAT at 8 (score 6.1)
  niaX (Cbei_1404): Substrate-specific component NiaX of predicted niacin ECF transporter
Operon nadA-nadB-nadC
  Site: CAATGGTGTATATACACCTGTA at -50 (score 6.2)
  nadA (Cbei_0792): Quinolinate synthetase (EC 4.1.99.-)
  nadB (Cbei_0793): L-aspartate oxidase (EC 1.4.3.16)
  nadC (Cbei_0794): Quinolinate phosphoribosyltransferase [decarboxylating] (EC 2.4.2.19)

Regulon: NiaR regulon
Biological process: NAD biosynthesis
Effector: Niacin
Regulator family: NiaR
Regulator locus tag: Cbei_0009
Regulog: NiaR - Clostridia-1
